SBML model, repository sybila/biodivine-boolean-models: source


Species
- Cul2 ubiquitin ligase_complex: symbol csa5; levels 0-1; hgnc RBX1; hgnc CUL2; hgnc ZYG11B; hgnc ELOB; hgnc ELOC
- Zyg11B:EloBC_complex: symbol csa2; levels 0-1; hgnc ZYG11B; hgnc ELOB; hgnc ELOC
- Cul2 ubiquitin ligase:Orf10_complex: symbol csa35; levels 0-1; hgnc ZYG11B; hgnc ELOB; hgnc ELOC; hgnc RBX1; hgnc CUL2
- Cul2 ubiquitin ligase:substrate_complex_cell: symbol csa4; levels 0-1; hgnc ZYG11B; hgnc ELOB; hgnc ELOC; hgnc RBX1; hgnc CUL2
- ELOB:ELOC_complex: symbol csa1; levels 0-1; hgnc ELOB; hgnc ELOC; hgnc HGNC:11619; hgnc HGNC:11617
- NAE:Pevonedistat_complex: symbol csa12; levels 0-1; CHEBI:145535; hgnc NAE1; hgnc UBA3
- Rbx1:Cul2_complex: symbol csa3; levels 0-1; hgnc RBX1; hgnc CUL2; hgnc HGNC:9928; hgnc HGNC:2552
- Cul2 ubiquitin ligase:Orf10:substrate_complex: symbol csa34; levels 0-1; hgnc ZYg11B; hgnc ELOB; hgnc ELOC; hgnc RBX1; hgnc CUL2
- Cul2 ubiquitin ligase:N8:Orf10:E2:substrate-Ub_complex: symbol csa31; levels 0-1; hgnc UBE2; hgnc ZYG11B; hgnc ELOB; hgnc ELOC; hgnc RBX1; hgnc CUL2; hgnc NEDD8
- Cul2 ubiquitin ligase:substrate_complex_cell: symbol csa15; levels 0-1; hgnc ZYg11B; hgnc ELOB; hgnc ELOC; hgnc RBX1; hgnc CUL2; hgnc NEDD8
- Cul2 ubiquitin ligase:N8:E2:substrate-Ub_complex: symbol csa18; levels 0-1; hgnc ZYG11B; hgnc UBE2; hgnc ELOB; hgnc ELOC; hgnc RBX1; hgnc CUL2; hgnc NEDD8
- Cul2 ubiquitin ligase:N8:E2-Ub:substrate_complex: symbol csa17; levels 0-1; hgnc ZYG11B; hgnc RBX1; hgnc ELOB; hgnc ELOC; hgnc CUL2; hgnc NEDD8; hgnc UBE2
- Cul2 ubiquitin ligase:N8:substrate-Ub_complex: symbol csa20; levels 0-1; hgnc ZYG11B; hgnc ELOB; hgnc ELOC; hgnc RBX1; hgnc CUL2; hgnc NEDD8
- Cul2 ubiquitin ligase:N8_complex: symbol csa22; levels 0-1; hgnc ZYG11B; hgnc ELOB; hgnc ELOC; hgnc RBX1; hgnc CUL2; hgnc NEDD8
- Cul2 ubiquitin ligase:N8:E2:substrate_complex: symbol csa19; levels 0-1; hgnc ZYG11B; hgnc ELOB; hgnc ELOC; hgnc RBX1; hgnc CUL2; hgnc NEDD8
- Cul2 ubiquitin ligase:N8:Orf10_complex: symbol csa29; levels 0-1; hgnc ZYG11B; hgnc ELOB; hgnc ELOC; hgnc RBX1; hgnc CUL2; hgnc NEDD8
- Cul2 ubiquitin ligase:N8:Orf10:substrate-Ub_complex: symbol csa30; levels 0-1; fixed; hgnc ZYG11B; hgnc ELOB; hgnc ELOC; hgnc RBX1; hgnc CUL2; hgnc NEDD8
- Cul2 ubiquitin ligase:N8:Orf10:E2-Ub:substrate_complex: symbol csa32; levels 0-1; hgnc UBE2; hgnc ZYG11B; hgnc ELOB; hgnc ELOC; hgnc RBX1; hgnc CUL2; hgnc NEDD8
- CSN5_complex: symbol csa23; levels 0-1; fixed
- Cul2 ubiquitin ligase:N8:Orf10:substrate_complex: symbol csa33; levels 0-1; hgnc ZYG11B; hgnc ELOB; hgnc ELOC; hgnc RBX1; hgnc CUL2; hgnc NEDD8
- Cul2 ubiquitin ligase:N8:Orf10:0E2:substrate_complex: symbol csa28; levels 0-1; hgnc ZYG11B; hgnc ELOB; hgnc ELOC; hgnc RBX1; hgnc CUL2; hgnc NEDD8; hgnc UBE2
- UBE2M:NEDD8_complex: symbol csa14; levels 0-1; hgnc UBE2M; hgnc NEDD8; hgnc NAE1; hgnc UBA3; hgnc HGNC:12491
- NAE_complex: symbol csa9; levels 0-1; hgnc NAE1; hgnc UBA3; hgnc HGNC:621; hgnc HGNC:12470
- ELOB_rna: symbol sa9; levels 0-1; fixed; hgnc HGNC:11619
- ELOC_rna: symbol sa10; levels 0-1; fixed; hgnc HGNC:11617
- ZYG11B_rna: symbol sa11; levels 0-1; fixed; hgnc HGNC:25820
- RBX1_rna: symbol sa12; levels 0-1; fixed; hgnc HGNC:9928
- CUL2_rna: symbol sa13; levels 0-1; fixed; hgnc HGNC:2552
- E1_rna: symbol sa14; levels 0-1; fixed; hgnc UBA
- E2_rna: symbol sa15; levels 0-1; fixed; hgnc UBE2
- DUB_rna: symbol sa16; levels 0-1; fixed; hgnc DUB
- ZYG11B: symbol sa19; levels 0-1; hgnc HGNC:25820
- E1: symbol sa22; levels 0-1; hgnc UBA
- E2: symbol sa23; levels 0-1; hgnc UBE2
- DUB: symbol sa24; levels 0-1; hgnc DUB
- E1_ubiquitinated: symbol sa41; levels 0-1; hgnc UBA
- E2_ubiquitinated: symbol sa42; levels 0-1; hgnc UBE2
- Ub_simple_molecule: symbol sa43; levels 0-1; fixed
- ATP_simple_molecule: symbol sa44; levels 0-1; fixed
- AMP_simple_molecule: symbol sa45; levels 0-1
- PPi_simple_molecule: symbol sa46; levels 0-1
- Pevonedistat_drug: symbol sa54; levels 0-1; CHEBI:145535
- Orf10: symbol sa55; levels 0-1
- ubit_traget: symbol sa105; levels 0-1
- NEDD8: symbol sa118; levels 0-1; hgnc HGNC:7732
- ubit_traget_ubiquitinated: symbol sa162; levels 0-1
- NEDD8_rna: symbol sa173; levels 0-1; fixed; hgnc HGNC:7732
- NAE1_rna: symbol sa174; levels 0-1; fixed; hgnc HGNC:621
- UBA3_rna: symbol sa175; levels 0-1; fixed; hgnc HGNC:12470
- UBE2M_rna: symbol sa255; levels 0-1; fixed; hgnc HGNC:12491
- Orf10 (+)ss sgmRNA_rna: symbol sa278; levels 0-1; fixed

Logical rules
- Cul2 ubiquitin ligase_complex: level 1 if csa4 = 1 or csa35 = 1 or csa22 = 1 and csa23 = 1 or csa2 = 1 and csa3 = 1; otherwise 0
   inputs: Cul2 ubiquitin ligase:substrate_complex_cell (csa4) (activates), Cul2 ubiquitin ligase:Orf10_complex (activates), Cul2 ubiquitin ligase:N8_complex (activates), CSN5_complex (activates), Zyg11B:EloBC_complex (activates), Rbx1:Cul2_complex (activates)
- Zyg11B:EloBC_complex: level 1 if csa5 = 1 or csa1 = 1 and sa19 = 1; otherwise 0
   inputs: Cul2 ubiquitin ligase_complex (activates), ELOB:ELOC_complex (activates), ZYG11B (activates)
- Cul2 ubiquitin ligase:Orf10_complex: level 1 if csa34 = 1 or csa29 = 1 and csa23 = 1 or csa5 = 1 and sa55 = 1; otherwise 0
   inputs: Cul2 ubiquitin ligase:Orf10:substrate_complex (activates), Cul2 ubiquitin ligase:N8:Orf10_complex (activates), CSN5_complex (activates), Cul2 ubiquitin ligase_complex (activates), Orf10 (activates)
   Ref: https://dx.doi.org/10.1101/2020.03.22.002386 Remark: Orf10 might also already bind toZyg11B befpr assembly of the Cul2 ubiquitine ligase
- Cul2 ubiquitin ligase:substrate_complex_cell (csa4): level 1 if sa105 = 1 and csa5 = 1; otherwise 0
   inputs: ubit_traget (activates), Cul2 ubiquitin ligase_complex (activates)
- ELOB:ELOC_complex: level 1 if csa2 = 1 or sa9 = 1 or csa1 = 1 or sa10 = 1 or csa1 = 1; otherwise 0
   inputs: Zyg11B:EloBC_complex (activates), ELOB_rna (activates), ELOB:ELOC_complex (activates), ELOC_rna (activates)
- NAE:Pevonedistat_complex: level 1 if csa9 = 1 and sa54 = 1; otherwise 0
   inputs: NAE_complex (activates), Pevonedistat_drug (activates)
   Ref: https://doi.org/10.1182/blood-2018-02-829051
- Rbx1:Cul2_complex: level 1 if csa5 = 1 or sa12 = 1 or csa3 = 1 or sa13 = 1 or csa3 = 1; otherwise 0
   inputs: Cul2 ubiquitin ligase_complex (activates), RBX1_rna (activates), Rbx1:Cul2_complex (activates), CUL2_rna (activates)
- Cul2 ubiquitin ligase:Orf10:substrate_complex: level 1 if csa35 = 1 and sa105 = 1; otherwise 0
   inputs: Cul2 ubiquitin ligase:Orf10_complex (activates), ubit_traget (activates)
- Cul2 ubiquitin ligase:N8:Orf10:E2:substrate-Ub_complex: level 1 if csa32 = 1; otherwise 0
   inputs: Cul2 ubiquitin ligase:N8:Orf10:E2-Ub:substrate_complex (activates)
- Cul2 ubiquitin ligase:substrate_complex_cell (csa15): level 1 if csa19 = 1 or csa17 = 1 or csa14 = 1 and csa4 = 1; otherwise 0
   inputs: Cul2 ubiquitin ligase:N8:E2:substrate_complex (activates), Cul2 ubiquitin ligase:N8:E2-Ub:substrate_complex (activates), UBE2M:NEDD8_complex (activates), Cul2 ubiquitin ligase:substrate_complex_cell (csa4) (activates)
   Ref: (1) Neddylation: https://doi.org/10.1182/blood-2018-02-829051 (2) Ordering of events (here neddylation before E2 binding): https://doi.org/10.1593/neo.06520
- Cul2 ubiquitin ligase:N8:E2:substrate-Ub_complex: level 1 if csa17 = 1; otherwise 0
   inputs: Cul2 ubiquitin ligase:N8:E2-Ub:substrate_complex (activates)
- Cul2 ubiquitin ligase:N8:E2-Ub:substrate_complex: level 1 if csa15 = 1 and sa42 = 1; otherwise 0
   inputs: Cul2 ubiquitin ligase:substrate_complex_cell (csa15) (activates), E2_ubiquitinated (activates)
- Cul2 ubiquitin ligase:N8:substrate-Ub_complex: level 1 if csa18 = 1; otherwise 0
   inputs: Cul2 ubiquitin ligase:N8:E2:substrate-Ub_complex (activates)
- Cul2 ubiquitin ligase:N8_complex: level 1 if csa20 = 1; otherwise 0
   inputs: Cul2 ubiquitin ligase:N8:substrate-Ub_complex (activates)
- Cul2 ubiquitin ligase:N8:E2:substrate_complex: level 1 if csa15 = 1 and sa23 = 1; otherwise 0
   inputs: Cul2 ubiquitin ligase:substrate_complex_cell (csa15) (activates), E2 (activates)
- Cul2 ubiquitin ligase:N8:Orf10_complex: level 1 if csa30 = 1; otherwise 0
   inputs: Cul2 ubiquitin ligase:N8:Orf10:substrate-Ub_complex (activates)
- Cul2 ubiquitin ligase:N8:Orf10:E2-Ub:substrate_complex: level 1 if csa33 = 1 and sa42 = 1; otherwise 0
   inputs: Cul2 ubiquitin ligase:N8:Orf10:substrate_complex (activates), E2_ubiquitinated (activates)
- Cul2 ubiquitin ligase:N8:Orf10:substrate_complex: level 1 if csa28 = 1 or csa32 = 1 or csa34 = 1 and csa14 = 1; otherwise 0
   inputs: Cul2 ubiquitin ligase:N8:Orf10:0E2:substrate_complex (activates), Cul2 ubiquitin ligase:N8:Orf10:E2-Ub:substrate_complex (activates), Cul2 ubiquitin ligase:Orf10:substrate_complex (activates), UBE2M:NEDD8_complex (activates)
- Cul2 ubiquitin ligase:N8:Orf10:0E2:substrate_complex: level 1 if csa33 = 1 and sa23 = 1; otherwise 0
   inputs: Cul2 ubiquitin ligase:N8:Orf10:substrate_complex (activates), E2 (activates)
- UBE2M:NEDD8_complex: level 1 if sa118 = 1 and csa9 = 1 or sa255 = 1 or csa14 = 1 and csa4 = 1 or csa34 = 1 and csa14 = 1; otherwise 0
   inputs: NEDD8 (activates), NAE_complex (activates), UBE2M_rna (activates), UBE2M:NEDD8_complex (activates), Cul2 ubiquitin ligase:substrate_complex_cell (csa4) (activates), Cul2 ubiquitin ligase:Orf10:substrate_complex (activates)
   Ref: https://doi.org/10.1182/blood-2018-02-829051 Ref: https://doi.org/10.1182/blood-2018-02-829051 Ref: (1) Neddylation: https://doi.org/10.1182/blood-2018-02-829051 (2) Ordering of events (here neddylation before E2 binding): https://doi.org/10.1593/neo.06520
- NAE_complex: level 1 if csa12 = 1 or sa174 = 1 or csa9 = 1 or sa175 = 1 or csa9 = 1; otherwise 0
   inputs: NAE:Pevonedistat_complex (activates), NAE1_rna (activates), NAE_complex (activates), UBA3_rna (activates)
   Ref: https://doi.org/10.1182/blood-2018-02-829051
- ZYG11B: level 1 if sa11 = 1 or csa2 = 1; otherwise 0
   inputs: ZYG11B_rna (activates), Zyg11B:EloBC_complex (activates)
- E1: level 1 if sa23 = 1 and sa41 = 1 or sa14 = 1; otherwise 0
   inputs: E2 (activates), E1_ubiquitinated (activates), E1_rna (activates)
- E2: level 1 if sa15 = 1 or csa18 = 1 or csa19 = 1 or csa28 = 1; otherwise 0
   inputs: E2_rna (activates), Cul2 ubiquitin ligase:N8:E2:substrate-Ub_complex (activates), Cul2 ubiquitin ligase:N8:E2:substrate_complex (activates), Cul2 ubiquitin ligase:N8:Orf10:0E2:substrate_complex (activates)
- DUB: level 1 if sa16 = 1; otherwise 0
   inputs: DUB_rna (activates)
- E1_ubiquitinated: level 1 if sa22 = 1 and sa43 = 1 and sa44 = 1; otherwise 0
   inputs: E1 (activates), Ub_simple_molecule (activates), ATP_simple_molecule (activates)
- E2_ubiquitinated: level 1 if sa23 = 1 and sa41 = 1 or csa17 = 1 or csa32 = 1; otherwise 0
   inputs: E2 (activates), E1_ubiquitinated (activates), Cul2 ubiquitin ligase:N8:E2-Ub:substrate_complex (activates), Cul2 ubiquitin ligase:N8:Orf10:E2-Ub:substrate_complex (activates)
- AMP_simple_molecule: level 1 if sa22 = 1 and sa43 = 1 and sa44 = 1; otherwise 0
   inputs: E1 (activates), Ub_simple_molecule (activates), ATP_simple_molecule (activates)
- PPi_simple_molecule: level 1 if sa22 = 1 and sa43 = 1 and sa44 = 1; otherwise 0
   inputs: E1 (activates), Ub_simple_molecule (activates), ATP_simple_molecule (activates)
- Pevonedistat_drug: level 1 if csa12 = 1; otherwise 0
   inputs: NAE:Pevonedistat_complex (activates)
   Ref: https://doi.org/10.1182/blood-2018-02-829051
- Orf10: level 1 if sa278 = 1 or csa35 = 1; otherwise 0
   inputs: Orf10 (+)ss sgmRNA_rna (activates), Cul2 ubiquitin ligase:Orf10_complex (activates)
- ubit_traget: level 1 if csa4 = 1 or csa34 = 1 or sa162 = 1 and sa24 = 1; otherwise 0
   inputs: Cul2 ubiquitin ligase:substrate_complex_cell (csa4) (activates), Cul2 ubiquitin ligase:Orf10:substrate_complex (activates), ubit_traget_ubiquitinated (activates), DUB (activates)
- NEDD8: level 1 if sa173 = 1; otherwise 0
   inputs: NEDD8_rna (activates)
- ubit_traget_ubiquitinated: level 1 if csa20 = 1 or csa30 = 1; otherwise 0
   inputs: Cul2 ubiquitin ligase:N8:substrate-Ub_complex (activates), Cul2 ubiquitin ligase:N8:Orf10:substrate-Ub_complex (activates)